Organism: Acidithiobacillus ferrooxidans (strain ATCC 23270 / DSM 14882 / CIP 104768 / NCIMB 8455) (Ferrobacillus ferrooxidans (strain ATCC 23270))

Member: Phospho-N-acetylmuramoyl-pentapeptide-transferase, gene mraY (AFE_0209), UniProt B7J3V5, EC 2.7.8.13
  UDP-N-acetyl-alpha-D-muramoyl-L-alanyl-gamma-D-glutamyl-meso-2,6-diaminopimeloyl-D-alanyl-D-alanine + di-trans,octa-cis-undecaprenyl phosphate = di-trans,octa-cis-undecaprenyl diphospho-N-acetyl-alpha-D-muramoyl-L-alanyl-D-glutamyl-meso-2,6-diaminopimeloyl-D-alanyl-D-alanine + UMP [RHEA:28386]
  Cofactors: Mg(2+)
  Location: Cell inner membrane; Multi-pass membrane protein
  Evidence for the pathway: by sequence model
Member: UDP-N-acetylglucosamine 1-carboxyvinyltransferase, gene murA (AFE_3039), UniProt B7JA12, EC 2.5.1.7
  phosphoenolpyruvate + UDP-N-acetyl-alpha-D-glucosamine = UDP-N-acetyl-3-O-(1-carboxyvinyl)-alpha-D-glucosamine + phosphate [RHEA:18681]
  Location: Cytoplasm
  Evidence for the pathway: by sequence model
Member: UDP-N-acetylmuramate--L-alanine ligase, gene murC (AFE_0205), UniProt B7J3V1, EC 6.3.2.8
  UDP-N-acetyl-alpha-D-muramate + L-alanine + ATP = UDP-N-acetyl-alpha-D-muramoyl-L-alanine + ADP + phosphate + H(+) [RHEA:23372]
  Location: Cytoplasm
  Function: Cell wall formation.
  Evidence for the pathway: by sequence model
Member: UDP-N-acetylglucosamine--N-acetylmuramyl-(pentapeptide) pyrophosphoryl-undecaprenol N-acetylglucosamine transferase, gene murG (AFE_0206), UniProt B7J3V2, EC 2.4.1.227
  di-trans,octa-cis-undecaprenyl diphospho-N-acetyl-alpha-D-muramoyl-L-alanyl-D-glutamyl-meso-2,6-diaminopimeloyl-D-alanyl-D-alanine + UDP-N-acetyl-alpha-D-glucosamine = di-trans,octa-cis-undecaprenyl diphospho-[N-acetyl-alpha-D-glucosaminyl-(1->4)]-N-acetyl-alpha-D-muramoyl-L-alanyl-D-glutamyl-meso-2,6-diaminopimeloyl-D-alanyl-D-alanine + UDP + H(+) [RHEA:31227]
  Location: Cell inner membrane; Peripheral membrane protein; Cytoplasmic side
  Evidence for the pathway: by sequence model

Pathway: peptidoglycan biosynthesis (cell wall biogenesis) in Acidithiobacillus ferrooxidans (strain ATCC 23270 / DSM 14882 / CIP 104768 / NCIMB 8455) (Ferrobacillus ferrooxidans (strain ATCC 23270)).
